Glutathione
Coturnix japonica, Comparative Toxicogenomics Database, MeSH D005978

Effects on cell and tissue processes:
- [decamethrin affects glutathione metabolic process] which results in decreased abundance of Glutathione, in Kidney (PMID 34216712)
